Working model of LF-MF induced cell proliferation inhibition, cell cycle arrest and cell senescence
LF-MF inhibits iron metabolism and suppresses lung cancer through activation of P53-miR-34a-E2F1/E2F3 pathway. Jing Ren, et al. Sci Rep. 2017;7:749. PMC5429732, F8
